2-(1H-indazol-4-yl)-6-(4-methanesulfonylpiperazin-1-ylmethyl)-4-morpholin-4-ylthieno(3,2-d)pyrimidine (part 6 of 6)
Homo sapiens, Comparative Toxicogenomics Database, MeSH C532162

- [PIK3CA gene mutant form results in increased susceptibility to 2-(1H-indazol-4-yl)-6-(4-methanesulfonylpiperazin-1-ylmethyl)-4-morpholin-4-ylthieno(3,2-d)pyrimidine] which results in increased expression of RICTOR mRNA (PMID 20453058)
- [PIK3CA gene mutant form results in increased susceptibility to 2-(1H-indazol-4-yl)-6-(4-methanesulfonylpiperazin-1-ylmethyl)-4-morpholin-4-ylthieno(3,2-d)pyrimidine] which results in increased expression of RIN2 mRNA (PMID 20453058)
- [PIK3CA gene mutant form results in increased susceptibility to 2-(1H-indazol-4-yl)-6-(4-methanesulfonylpiperazin-1-ylmethyl)-4-morpholin-4-ylthieno(3,2-d)pyrimidine] which results in increased expression of RORC mRNA (PMID 20453058)
- [PIK3CA gene mutant form results in increased susceptibility to 2-(1H-indazol-4-yl)-6-(4-methanesulfonylpiperazin-1-ylmethyl)-4-morpholin-4-ylthieno(3,2-d)pyrimidine] which results in increased expression of RRAGD mRNA (PMID 20453058)
- [PIK3CA gene mutant form results in increased susceptibility to 2-(1H-indazol-4-yl)-6-(4-methanesulfonylpiperazin-1-ylmethyl)-4-morpholin-4-ylthieno(3,2-d)pyrimidine] which results in increased expression of RUNX2 mRNA (PMID 20453058)
- [PIK3CA gene mutant form results in increased susceptibility to 2-(1H-indazol-4-yl)-6-(4-methanesulfonylpiperazin-1-ylmethyl)-4-morpholin-4-ylthieno(3,2-d)pyrimidine] which results in increased expression of SASH1 mRNA (PMID 20453058)
- [PIK3CA gene mutant form results in increased susceptibility to 2-(1H-indazol-4-yl)-6-(4-methanesulfonylpiperazin-1-ylmethyl)-4-morpholin-4-ylthieno(3,2-d)pyrimidine] which results in increased expression of SAV1 mRNA (PMID 20453058)
- [PIK3CA gene mutant form results in increased susceptibility to 2-(1H-indazol-4-yl)-6-(4-methanesulfonylpiperazin-1-ylmethyl)-4-morpholin-4-ylthieno(3,2-d)pyrimidine] which results in increased expression of SCIN mRNA (PMID 20453058)
- [PIK3CA gene mutant form results in increased susceptibility to 2-(1H-indazol-4-yl)-6-(4-methanesulfonylpiperazin-1-ylmethyl)-4-morpholin-4-ylthieno(3,2-d)pyrimidine] which results in increased expression of SCNN1G mRNA (PMID 20453058)
- [PIK3CA gene mutant form results in increased susceptibility to 2-(1H-indazol-4-yl)-6-(4-methanesulfonylpiperazin-1-ylmethyl)-4-morpholin-4-ylthieno(3,2-d)pyrimidine] which results in increased expression of SELENOP mRNA (PMID 20453058)
- [PIK3CA gene mutant form results in increased susceptibility to 2-(1H-indazol-4-yl)-6-(4-methanesulfonylpiperazin-1-ylmethyl)-4-morpholin-4-ylthieno(3,2-d)pyrimidine] which results in increased expression of SEMA6A mRNA (PMID 20453058)
- [PIK3CA gene mutant form results in increased susceptibility to 2-(1H-indazol-4-yl)-6-(4-methanesulfonylpiperazin-1-ylmethyl)-4-morpholin-4-ylthieno(3,2-d)pyrimidine] which results in increased expression of SEPSECS mRNA (PMID 20453058)
- [PIK3CA gene mutant form results in increased susceptibility to 2-(1H-indazol-4-yl)-6-(4-methanesulfonylpiperazin-1-ylmethyl)-4-morpholin-4-ylthieno(3,2-d)pyrimidine] which results in increased expression of SERINC1 mRNA (PMID 20453058)
- [PIK3CA gene mutant form results in increased susceptibility to 2-(1H-indazol-4-yl)-6-(4-methanesulfonylpiperazin-1-ylmethyl)-4-morpholin-4-ylthieno(3,2-d)pyrimidine] which results in increased expression of SERTAD4-AS1 mRNA (PMID 20453058)
- [PIK3CA gene mutant form results in increased susceptibility to 2-(1H-indazol-4-yl)-6-(4-methanesulfonylpiperazin-1-ylmethyl)-4-morpholin-4-ylthieno(3,2-d)pyrimidine] which results in increased expression of SGMS2 mRNA (PMID 20453058)
- [PIK3CA gene mutant form results in increased susceptibility to 2-(1H-indazol-4-yl)-6-(4-methanesulfonylpiperazin-1-ylmethyl)-4-morpholin-4-ylthieno(3,2-d)pyrimidine] which results in increased expression of SIRT1 mRNA (PMID 20453058)
- [PIK3CA gene mutant form results in increased susceptibility to 2-(1H-indazol-4-yl)-6-(4-methanesulfonylpiperazin-1-ylmethyl)-4-morpholin-4-ylthieno(3,2-d)pyrimidine] which results in increased expression of SKAP2 mRNA (PMID 20453058)
- [PIK3CA gene mutant form results in increased susceptibility to 2-(1H-indazol-4-yl)-6-(4-methanesulfonylpiperazin-1-ylmethyl)-4-morpholin-4-ylthieno(3,2-d)pyrimidine] which results in increased expression of SLC2A13 mRNA (PMID 20453058)
- [PIK3CA gene mutant form results in increased susceptibility to 2-(1H-indazol-4-yl)-6-(4-methanesulfonylpiperazin-1-ylmethyl)-4-morpholin-4-ylthieno(3,2-d)pyrimidine] which results in increased expression of SLU7 mRNA (PMID 20453058)
- [PIK3CA gene mutant form results in increased susceptibility to 2-(1H-indazol-4-yl)-6-(4-methanesulfonylpiperazin-1-ylmethyl)-4-morpholin-4-ylthieno(3,2-d)pyrimidine] which results in increased expression of SMAD1 mRNA (PMID 20453058)
- [PIK3CA gene mutant form results in increased susceptibility to 2-(1H-indazol-4-yl)-6-(4-methanesulfonylpiperazin-1-ylmethyl)-4-morpholin-4-ylthieno(3,2-d)pyrimidine] which results in increased expression of SMCO3 mRNA (PMID 20453058)
- [PIK3CA gene mutant form results in increased susceptibility to 2-(1H-indazol-4-yl)-6-(4-methanesulfonylpiperazin-1-ylmethyl)-4-morpholin-4-ylthieno(3,2-d)pyrimidine] which results in increased expression of SMPDL3A mRNA (PMID 20453058)
- [PIK3CA gene mutant form results in increased susceptibility to 2-(1H-indazol-4-yl)-6-(4-methanesulfonylpiperazin-1-ylmethyl)-4-morpholin-4-ylthieno(3,2-d)pyrimidine] which results in increased expression of SNX10 mRNA (PMID 20453058)
- [PIK3CA gene mutant form results in increased susceptibility to 2-(1H-indazol-4-yl)-6-(4-methanesulfonylpiperazin-1-ylmethyl)-4-morpholin-4-ylthieno(3,2-d)pyrimidine] which results in increased expression of SNX16 mRNA (PMID 20453058)
- [PIK3CA gene mutant form results in increased susceptibility to 2-(1H-indazol-4-yl)-6-(4-methanesulfonylpiperazin-1-ylmethyl)-4-morpholin-4-ylthieno(3,2-d)pyrimidine] which results in increased expression of SORBS2 mRNA (PMID 20453058)
- [PIK3CA gene mutant form results in increased susceptibility to 2-(1H-indazol-4-yl)-6-(4-methanesulfonylpiperazin-1-ylmethyl)-4-morpholin-4-ylthieno(3,2-d)pyrimidine] which results in increased expression of SP100 mRNA (PMID 20453058)
- [PIK3CA gene mutant form results in increased susceptibility to 2-(1H-indazol-4-yl)-6-(4-methanesulfonylpiperazin-1-ylmethyl)-4-morpholin-4-ylthieno(3,2-d)pyrimidine] which results in increased expression of SP2 mRNA (PMID 20453058)
- [PIK3CA gene mutant form results in increased susceptibility to 2-(1H-indazol-4-yl)-6-(4-methanesulfonylpiperazin-1-ylmethyl)-4-morpholin-4-ylthieno(3,2-d)pyrimidine] which results in increased expression of SRSF10 mRNA (PMID 20453058)
- [PIK3CA gene mutant form results in increased susceptibility to 2-(1H-indazol-4-yl)-6-(4-methanesulfonylpiperazin-1-ylmethyl)-4-morpholin-4-ylthieno(3,2-d)pyrimidine] which results in increased expression of SRSF11 mRNA (PMID 20453058)
- [PIK3CA gene mutant form results in increased susceptibility to 2-(1H-indazol-4-yl)-6-(4-methanesulfonylpiperazin-1-ylmethyl)-4-morpholin-4-ylthieno(3,2-d)pyrimidine] which results in increased expression of STAG2 mRNA (PMID 20453058)
- [PIK3CA gene mutant form results in increased susceptibility to 2-(1H-indazol-4-yl)-6-(4-methanesulfonylpiperazin-1-ylmethyl)-4-morpholin-4-ylthieno(3,2-d)pyrimidine] which results in increased expression of STAT6 mRNA (PMID 20453058)
- [PIK3CA gene mutant form results in increased susceptibility to 2-(1H-indazol-4-yl)-6-(4-methanesulfonylpiperazin-1-ylmethyl)-4-morpholin-4-ylthieno(3,2-d)pyrimidine] which results in increased expression of SULF1 mRNA (PMID 20453058)
- [PIK3CA gene mutant form results in increased susceptibility to 2-(1H-indazol-4-yl)-6-(4-methanesulfonylpiperazin-1-ylmethyl)-4-morpholin-4-ylthieno(3,2-d)pyrimidine] which results in increased expression of SYBU mRNA (PMID 20453058)
- [PIK3CA gene mutant form results in increased susceptibility to 2-(1H-indazol-4-yl)-6-(4-methanesulfonylpiperazin-1-ylmethyl)-4-morpholin-4-ylthieno(3,2-d)pyrimidine] which results in increased expression of SYF2 mRNA (PMID 20453058)
- [PIK3CA gene mutant form results in increased susceptibility to 2-(1H-indazol-4-yl)-6-(4-methanesulfonylpiperazin-1-ylmethyl)-4-morpholin-4-ylthieno(3,2-d)pyrimidine] which results in increased expression of SYT1 mRNA (PMID 20453058)
- [PIK3CA gene mutant form results in increased susceptibility to 2-(1H-indazol-4-yl)-6-(4-methanesulfonylpiperazin-1-ylmethyl)-4-morpholin-4-ylthieno(3,2-d)pyrimidine] which results in increased expression of TCEAL1 mRNA (PMID 20453058)
- [PIK3CA gene mutant form results in increased susceptibility to 2-(1H-indazol-4-yl)-6-(4-methanesulfonylpiperazin-1-ylmethyl)-4-morpholin-4-ylthieno(3,2-d)pyrimidine] which results in increased expression of TENM2 mRNA (PMID 20453058)
- [PIK3CA gene mutant form results in increased susceptibility to 2-(1H-indazol-4-yl)-6-(4-methanesulfonylpiperazin-1-ylmethyl)-4-morpholin-4-ylthieno(3,2-d)pyrimidine] which results in increased expression of THRSP mRNA (PMID 20453058)
- [PIK3CA gene mutant form results in increased susceptibility to 2-(1H-indazol-4-yl)-6-(4-methanesulfonylpiperazin-1-ylmethyl)-4-morpholin-4-ylthieno(3,2-d)pyrimidine] which results in increased expression of TM4SF1 mRNA (PMID 20453058)
- [PIK3CA gene mutant form results in increased susceptibility to 2-(1H-indazol-4-yl)-6-(4-methanesulfonylpiperazin-1-ylmethyl)-4-morpholin-4-ylthieno(3,2-d)pyrimidine] which results in increased expression of TMEM192 mRNA (PMID 20453058)
- [PIK3CA gene mutant form results in increased susceptibility to 2-(1H-indazol-4-yl)-6-(4-methanesulfonylpiperazin-1-ylmethyl)-4-morpholin-4-ylthieno(3,2-d)pyrimidine] which results in increased expression of TNFSF10 mRNA (PMID 20453058)
- [PIK3CA gene mutant form results in increased susceptibility to 2-(1H-indazol-4-yl)-6-(4-methanesulfonylpiperazin-1-ylmethyl)-4-morpholin-4-ylthieno(3,2-d)pyrimidine] which results in increased expression of TP53INP1 mRNA (PMID 20453058)
- [PIK3CA gene mutant form results in increased susceptibility to 2-(1H-indazol-4-yl)-6-(4-methanesulfonylpiperazin-1-ylmethyl)-4-morpholin-4-ylthieno(3,2-d)pyrimidine] which results in increased expression of TRIQK mRNA (PMID 20453058)
- [PIK3CA gene mutant form results in increased susceptibility to 2-(1H-indazol-4-yl)-6-(4-methanesulfonylpiperazin-1-ylmethyl)-4-morpholin-4-ylthieno(3,2-d)pyrimidine] which results in increased expression of TSC22D1 mRNA (PMID 20453058)
- [PIK3CA gene mutant form results in increased susceptibility to 2-(1H-indazol-4-yl)-6-(4-methanesulfonylpiperazin-1-ylmethyl)-4-morpholin-4-ylthieno(3,2-d)pyrimidine] which results in increased expression of TSPAN12 mRNA (PMID 20453058)
- [PIK3CA gene mutant form results in increased susceptibility to 2-(1H-indazol-4-yl)-6-(4-methanesulfonylpiperazin-1-ylmethyl)-4-morpholin-4-ylthieno(3,2-d)pyrimidine] which results in increased expression of TTC14 mRNA (PMID 20453058)
- [PIK3CA gene mutant form results in increased susceptibility to 2-(1H-indazol-4-yl)-6-(4-methanesulfonylpiperazin-1-ylmethyl)-4-morpholin-4-ylthieno(3,2-d)pyrimidine] which results in increased expression of TXLNB mRNA (PMID 20453058)
- [PIK3CA gene mutant form results in increased susceptibility to 2-(1H-indazol-4-yl)-6-(4-methanesulfonylpiperazin-1-ylmethyl)-4-morpholin-4-ylthieno(3,2-d)pyrimidine] which results in increased expression of UAP1L1 mRNA (PMID 20453058)
- [PIK3CA gene mutant form results in increased susceptibility to 2-(1H-indazol-4-yl)-6-(4-methanesulfonylpiperazin-1-ylmethyl)-4-morpholin-4-ylthieno(3,2-d)pyrimidine] which results in increased expression of UBR5 mRNA (PMID 20453058)
- [PIK3CA gene mutant form results in increased susceptibility to 2-(1H-indazol-4-yl)-6-(4-methanesulfonylpiperazin-1-ylmethyl)-4-morpholin-4-ylthieno(3,2-d)pyrimidine] which results in increased expression of USP53 mRNA (PMID 20453058)
- [PIK3CA gene mutant form results in increased susceptibility to 2-(1H-indazol-4-yl)-6-(4-methanesulfonylpiperazin-1-ylmethyl)-4-morpholin-4-ylthieno(3,2-d)pyrimidine] which results in increased expression of VAV3 mRNA (PMID 20453058)
- [PIK3CA gene mutant form results in increased susceptibility to 2-(1H-indazol-4-yl)-6-(4-methanesulfonylpiperazin-1-ylmethyl)-4-morpholin-4-ylthieno(3,2-d)pyrimidine] which results in increased expression of WDSUB1 mRNA (PMID 20453058)
- [PIK3CA gene mutant form results in increased susceptibility to 2-(1H-indazol-4-yl)-6-(4-methanesulfonylpiperazin-1-ylmethyl)-4-morpholin-4-ylthieno(3,2-d)pyrimidine] which results in increased expression of YIPF4 mRNA (PMID 20453058)
- [PIK3CA gene mutant form results in increased susceptibility to 2-(1H-indazol-4-yl)-6-(4-methanesulfonylpiperazin-1-ylmethyl)-4-morpholin-4-ylthieno(3,2-d)pyrimidine] which results in increased expression of YPEL2 mRNA (PMID 20453058)
- [PIK3CA gene mutant form results in increased susceptibility to 2-(1H-indazol-4-yl)-6-(4-methanesulfonylpiperazin-1-ylmethyl)-4-morpholin-4-ylthieno(3,2-d)pyrimidine] which results in increased expression of YPEL3 mRNA (PMID 20453058)
- [PIK3CA gene mutant form results in increased susceptibility to 2-(1H-indazol-4-yl)-6-(4-methanesulfonylpiperazin-1-ylmethyl)-4-morpholin-4-ylthieno(3,2-d)pyrimidine] which results in increased expression of YPEL5 mRNA (PMID 20453058)
- [PIK3CA gene mutant form results in increased susceptibility to 2-(1H-indazol-4-yl)-6-(4-methanesulfonylpiperazin-1-ylmethyl)-4-morpholin-4-ylthieno(3,2-d)pyrimidine] which results in increased expression of ZBTB44 mRNA (PMID 20453058)
- [PIK3CA gene mutant form results in increased susceptibility to 2-(1H-indazol-4-yl)-6-(4-methanesulfonylpiperazin-1-ylmethyl)-4-morpholin-4-ylthieno(3,2-d)pyrimidine] which results in increased expression of ZFYVE1 mRNA (PMID 20453058)
- [PIK3CA gene mutant form results in increased susceptibility to 2-(1H-indazol-4-yl)-6-(4-methanesulfonylpiperazin-1-ylmethyl)-4-morpholin-4-ylthieno(3,2-d)pyrimidine] which results in increased expression of ZKSCAN1 mRNA (PMID 20453058)
- [PIK3CA gene mutant form results in increased susceptibility to 2-(1H-indazol-4-yl)-6-(4-methanesulfonylpiperazin-1-ylmethyl)-4-morpholin-4-ylthieno(3,2-d)pyrimidine] which results in increased expression of ZNF277 mRNA (PMID 20453058)
- [PIK3CA gene mutant form results in increased susceptibility to 2-(1H-indazol-4-yl)-6-(4-methanesulfonylpiperazin-1-ylmethyl)-4-morpholin-4-ylthieno(3,2-d)pyrimidine] which results in increased expression of ZNF33B mRNA (PMID 20453058)
- [PIK3CA gene mutant form results in increased susceptibility to 2-(1H-indazol-4-yl)-6-(4-methanesulfonylpiperazin-1-ylmethyl)-4-morpholin-4-ylthieno(3,2-d)pyrimidine] which results in increased expression of ZNF518A mRNA (PMID 20453058)
- [PIK3CA gene mutant form results in increased susceptibility to 2-(1H-indazol-4-yl)-6-(4-methanesulfonylpiperazin-1-ylmethyl)-4-morpholin-4-ylthieno(3,2-d)pyrimidine] which results in increased expression of ZNF750 mRNA (PMID 20453058)
- [PIK3CA gene mutant form results in increased susceptibility to 2-(1H-indazol-4-yl)-6-(4-methanesulfonylpiperazin-1-ylmethyl)-4-morpholin-4-ylthieno(3,2-d)pyrimidine] which results in increased expression of ZNF875 mRNA (PMID 20453058)
- PIK3CA protein mutant form results in increased susceptibility to 2-(1H-indazol-4-yl)-6-(4-methanesulfonylpiperazin-1-ylmethyl)-4-morpholin-4-ylthieno(3,2-d)pyrimidine (PMID 22084396)
- PIK3CA results in decreased susceptibility to 2-(1H-indazol-4-yl)-6-(4-methanesulfonylpiperazin-1-ylmethyl)-4-morpholin-4-ylthieno(3,2-d)pyrimidine (PMID 22101421)
- [PTEN gene mutant form co-treated with PIK3CA gene mutant form] results in increased susceptibility to 2-(1H-indazol-4-yl)-6-(4-methanesulfonylpiperazin-1-ylmethyl)-4-morpholin-4-ylthieno(3,2-d)pyrimidine (PMID 23136191)
- PTEN gene mutant form promotes the reaction [PIK3CA gene mutant form results in increased susceptibility to 2-(1H-indazol-4-yl)-6-(4-methanesulfonylpiperazin-1-ylmethyl)-4-morpholin-4-ylthieno(3,2-d)pyrimidine] (PMID 20453058)
- [2-(1H-indazol-4-yl)-6-(4-methanesulfonylpiperazin-1-ylmethyl)-4-morpholin-4-ylthieno(3,2-d)pyrimidine co-treated with Sorafenib co-treated with Oxygen deficiency] results in decreased expression of PIM1 protein (PMID 23036488)
- [Sorafenib co-treated with 2-(1H-indazol-4-yl)-6-(4-methanesulfonylpiperazin-1-ylmethyl)-4-morpholin-4-ylthieno(3,2-d)pyrimidine] inhibits the reaction [Oxygen deficiency results in increased expression of PIM1 protein] (PMID 23036488)
- Imatinib Mesylate promotes the reaction [PTEN gene mutant form results in increased susceptibility to 2-(1H-indazol-4-yl)-6-(4-methanesulfonylpiperazin-1-ylmethyl)-4-morpholin-4-ylthieno(3,2-d)pyrimidine] (PMID 23231951)
- PTEN gene mutant form results in increased susceptibility to 2-(1H-indazol-4-yl)-6-(4-methanesulfonylpiperazin-1-ylmethyl)-4-morpholin-4-ylthieno(3,2-d)pyrimidine (PMID 20103642, 23136191, 23231951)
- [PTEN gene mutant form results in increased susceptibility to 2-(1H-indazol-4-yl)-6-(4-methanesulfonylpiperazin-1-ylmethyl)-4-morpholin-4-ylthieno(3,2-d)pyrimidine] which results in decreased phosphorylation of RPS6KB1 protein (PMID 20453058)
- [PTEN gene mutant form results in increased susceptibility to 2-(1H-indazol-4-yl)-6-(4-methanesulfonylpiperazin-1-ylmethyl)-4-morpholin-4-ylthieno(3,2-d)pyrimidine] which results in decreased phosphorylation of RPS6 protein (PMID 20453058)
- PTEN protein results in decreased susceptibility to 2-(1H-indazol-4-yl)-6-(4-methanesulfonylpiperazin-1-ylmethyl)-4-morpholin-4-ylthieno(3,2-d)pyrimidine (PMID 21994956)
- 2-(1H-indazol-4-yl)-6-(4-methanesulfonylpiperazin-1-ylmethyl)-4-morpholin-4-ylthieno(3,2-d)pyrimidine affects the reaction [Oxygen deficiency results in increased phosphorylation of RPS6 protein] (PMID 23036488)
- 2-(1H-indazol-4-yl)-6-(4-methanesulfonylpiperazin-1-ylmethyl)-4-morpholin-4-ylthieno(3,2-d)pyrimidine promotes the reaction [Sorafenib results in decreased phosphorylation of RPS6 protein] (PMID 23036488)
- cobimetinib promotes the reaction [2-(1H-indazol-4-yl)-6-(4-methanesulfonylpiperazin-1-ylmethyl)-4-morpholin-4-ylthieno(3,2-d)pyrimidine results in decreased phosphorylation of RPS6 protein] (PMID 22084396)
- [Ku 0063794 co-treated with 2-(1H-indazol-4-yl)-6-(4-methanesulfonylpiperazin-1-ylmethyl)-4-morpholin-4-ylthieno(3,2-d)pyrimidine] results in decreased phosphorylation of RPS6 protein (PMID 22415236)
- mirdametinib promotes the reaction [2-(1H-indazol-4-yl)-6-(4-methanesulfonylpiperazin-1-ylmethyl)-4-morpholin-4-ylthieno(3,2-d)pyrimidine results in decreased phosphorylation of RPS6 protein] (PMID 22415236)
- [Oxygen deficiency results in increased phosphorylation of RPS6 protein] which affects the susceptibility to 2-(1H-indazol-4-yl)-6-(4-methanesulfonylpiperazin-1-ylmethyl)-4-morpholin-4-ylthieno(3,2-d)pyrimidine (PMID 23036488)
- [U 0126 co-treated with 2-(1H-indazol-4-yl)-6-(4-methanesulfonylpiperazin-1-ylmethyl)-4-morpholin-4-ylthieno(3,2-d)pyrimidine] results in decreased phosphorylation of RPS6KB1 protein (PMID 22101421)
- [2-(1H-indazol-4-yl)-6-(4-methanesulfonylpiperazin-1-ylmethyl)-4-morpholin-4-ylthieno(3,2-d)pyrimidine co-treated with Doxorubicin] results in decreased phosphorylation of SGK3 protein (PMID 20826841)
- 2-(1H-indazol-4-yl)-6-(4-methanesulfonylpiperazin-1-ylmethyl)-4-morpholin-4-ylthieno(3,2-d)pyrimidine results in increased activity of and affects the localization of TFEB protein (PMID 23000516)
- 2-(1H-indazol-4-yl)-6-(4-methanesulfonylpiperazin-1-ylmethyl)-4-morpholin-4-ylthieno(3,2-d)pyrimidine binds to and results in decreased activity of THRA protein (PMID 25752796)
- 2-(1H-indazol-4-yl)-6-(4-methanesulfonylpiperazin-1-ylmethyl)-4-morpholin-4-ylthieno(3,2-d)pyrimidine binds to and results in decreased activity of THRB protein (PMID 25752796)
- [U 0126 co-treated with 2-(1H-indazol-4-yl)-6-(4-methanesulfonylpiperazin-1-ylmethyl)-4-morpholin-4-ylthieno(3,2-d)pyrimidine] results in increased expression of TP53 protein (PMID 22101421)
- 2-(1H-indazol-4-yl)-6-(4-methanesulfonylpiperazin-1-ylmethyl)-4-morpholin-4-ylthieno(3,2-d)pyrimidine inhibits the reaction [Oxygen deficiency results in increased secretion of VEGFA protein] (PMID 21994956)
- 2-(1H-indazol-4-yl)-6-(4-methanesulfonylpiperazin-1-ylmethyl)-4-morpholin-4-ylthieno(3,2-d)pyrimidine inhibits the reaction [Doxorubicin results in increased phosphorylation of WEE1 protein] (PMID 20826841)

Effects on cell and tissue processes:
- 2-(1H-indazol-4-yl)-6-(4-methanesulfonylpiperazin-1-ylmethyl)-4-morpholin-4-ylthieno(3,2-d)pyrimidine promotes the reaction [sapanisertib results in increased ATP metabolic process], in Pancreas, Tumor Cells, Cultured (PMID 29384525)
- 2-(1H-indazol-4-yl)-6-(4-methanesulfonylpiperazin-1-ylmethyl)-4-morpholin-4-ylthieno(3,2-d)pyrimidine promotes the reaction [[sapanisertib results in increased ATP metabolic process] which results in decreased abundance of Adenosine Triphosphate], in Pancreas, Tumor Cells, Cultured (PMID 29384525)
- [palbociclib results in increased susceptibility to 2-(1H-indazol-4-yl)-6-(4-methanesulfonylpiperazin-1-ylmethyl)-4-morpholin-4-ylthieno(3,2-d)pyrimidine] which results in increased cell death, in B-Lymphocytes, Cell Line, Tumor (PMID 23676220)
- 2-(1H-indazol-4-yl)-6-(4-methanesulfonylpiperazin-1-ylmethyl)-4-morpholin-4-ylthieno(3,2-d)pyrimidine inhibits the reaction [Estradiol results in increased cell population proliferation], in MCF-7 Cells (PMID 33484789)
- 2-(1H-indazol-4-yl)-6-(4-methanesulfonylpiperazin-1-ylmethyl)-4-morpholin-4-ylthieno(3,2-d)pyrimidine inhibits the reaction [N-(2,3-dichloro-4-hydroxyphenyl)-1-methylcyclohexanecarboxamide results in increased cell population proliferation], in MCF-7 Cells (PMID 33484789)
- 2-(1H-indazol-4-yl)-6-(4-methanesulfonylpiperazin-1-ylmethyl)-4-morpholin-4-ylthieno(3,2-d)pyrimidine results in decreased cell population proliferation, in Blood, Cell Line, Tumor (PMID 25956709)
- Fulvestrant promotes the reaction [2-(1H-indazol-4-yl)-6-(4-methanesulfonylpiperazin-1-ylmethyl)-4-morpholin-4-ylthieno(3,2-d)pyrimidine inhibits the reaction [Estradiol results in increased cell population proliferation]], in MCF-7 Cells (PMID 33484789)
- Fulvestrant promotes the reaction [2-(1H-indazol-4-yl)-6-(4-methanesulfonylpiperazin-1-ylmethyl)-4-morpholin-4-ylthieno(3,2-d)pyrimidine inhibits the reaction [N-(2,3-dichloro-4-hydroxyphenyl)-1-methylcyclohexanecarboxamide results in increased cell population proliferation]], in MCF-7 Cells (PMID 33484789)
- 2-(1H-indazol-4-yl)-6-(4-methanesulfonylpiperazin-1-ylmethyl)-4-morpholin-4-ylthieno(3,2-d)pyrimidine inhibits the reaction [Estradiol results in increased cellular metabolic process], in MCF-7 Cells (PMID 33484789)
- 2-(1H-indazol-4-yl)-6-(4-methanesulfonylpiperazin-1-ylmethyl)-4-morpholin-4-ylthieno(3,2-d)pyrimidine inhibits the reaction [N-(2,3-dichloro-4-hydroxyphenyl)-1-methylcyclohexanecarboxamide results in increased cellular metabolic process], in MCF-7 Cells (PMID 33484789)
- Fulvestrant promotes the reaction [2-(1H-indazol-4-yl)-6-(4-methanesulfonylpiperazin-1-ylmethyl)-4-morpholin-4-ylthieno(3,2-d)pyrimidine inhibits the reaction [Estradiol results in increased cellular metabolic process]], in MCF-7 Cells (PMID 33484789)
- Fulvestrant promotes the reaction [2-(1H-indazol-4-yl)-6-(4-methanesulfonylpiperazin-1-ylmethyl)-4-morpholin-4-ylthieno(3,2-d)pyrimidine inhibits the reaction [N-(2,3-dichloro-4-hydroxyphenyl)-1-methylcyclohexanecarboxamide results in increased cellular metabolic process]], in MCF-7 Cells (PMID 33484789)
- 2-(1H-indazol-4-yl)-6-(4-methanesulfonylpiperazin-1-ylmethyl)-4-morpholin-4-ylthieno(3,2-d)pyrimidine inhibits the reaction [[Estradiol affects mitotic cell cycle] which results in increased mitotic S phase], in MCF-7 Cells (PMID 33484789)
- Fulvestrant promotes the reaction [2-(1H-indazol-4-yl)-6-(4-methanesulfonylpiperazin-1-ylmethyl)-4-morpholin-4-ylthieno(3,2-d)pyrimidine inhibits the reaction [[Estradiol affects mitotic cell cycle] which results in increased mitotic S phase]], in MCF-7 Cells (PMID 33484789)
- 2-(1H-indazol-4-yl)-6-(4-methanesulfonylpiperazin-1-ylmethyl)-4-morpholin-4-ylthieno(3,2-d)pyrimidine promotes the reaction [sapanisertib results in increased negative regulation of cell population proliferation], in Pancreas, Cell Line, Tumor (PMID 29384525)
- 2-(1H-indazol-4-yl)-6-(4-methanesulfonylpiperazin-1-ylmethyl)-4-morpholin-4-ylthieno(3,2-d)pyrimidine results in increased positive regulation of cell death, in Mammary Glands, Human, Cell Line, Tumor (PMID 25330770)
- [2-(1H-indazol-4-yl)-6-(4-methanesulfonylpiperazin-1-ylmethyl)-4-morpholin-4-ylthieno(3,2-d)pyrimidine co-treated with Fulvestrant] promotes the reaction [N-(2,3-dichloro-4-hydroxyphenyl)-1-methylcyclohexanecarboxamide affects regulation of mitochondrial membrane potential], in MCF-7 Cells, Mitochondria (PMID 33484789)
- 2-(1H-indazol-4-yl)-6-(4-methanesulfonylpiperazin-1-ylmethyl)-4-morpholin-4-ylthieno(3,2-d)pyrimidine promotes the reaction [Estradiol affects regulation of mitochondrial membrane potential], in MCF-7 Cells, Mitochondria (PMID 33484789)
- Fulvestrant promotes the reaction [2-(1H-indazol-4-yl)-6-(4-methanesulfonylpiperazin-1-ylmethyl)-4-morpholin-4-ylthieno(3,2-d)pyrimidine promotes the reaction [Estradiol affects regulation of mitochondrial membrane potential]], in MCF-7 Cells, Mitochondria (PMID 33484789)
